alisol B
Homo sapiens, Comparative Toxicogenomics Database, MeSH C457232

Alisol B results in increased expression of protein:
- ATF4, CDKN1B, DDIT3, HSPA5, MAP1LC3A (PMID 20197400)

Alisol B results in decreased expression of mRNA:
- CD36, HNF4A, PPARG (PMID 35745142)

Alisol B results in increased phosphorylation of protein:
- EIF2AK3, EIF2S1, PRKAA1 (PMID 20197400)

Alisol B results in increased expression of mRNA:
- NR1H4 (PMID 37089921)
- RARA (PMID 35745142)

Alisol B results in decreased expression of protein:
- BECN1 (PMID 20197400)

Alisol B binds to protein:
- NR1H4 (PMID 35028165)

Alisol B results in increased cleavage of protein:
- PARP1 (PMID 20197400)

Alisol B results in decreased phosphorylation of protein:
- RPS6KB1 (PMID 20197400)

Interactions in context:
- alisol B inhibits the reaction [Rosiglitazone results in increased expression of PPARG mRNA] (PMID 35745142)

Effects on cell and tissue processes:
- alisol B results in increased negative regulation of cell growth, in MCF-7 Cells (PMID 20197400)
- alisol B results in increased positive regulation of apoptotic process, in MCF-7 Cells (PMID 20197400)
- alisol B results in increased positive regulation of autophagy, in MCF-7 Cells (PMID 20197400)
- alisol B inhibits the reaction [[Oleic Acid results in increased positive regulation of long-chain fatty acid import into cell] which results in increased abundance of Oleic Acid], in Hep G2 Cells (PMID 35028165)
